Image depicts a signaling pathway where neurotransmitters bind to membrane receptors, activating G-proteins and effector proteins to produce second messengers like Ca2⁺ and cAMP
Harnessing Brain Plasticity: The Therapeutic Power of Repetitive Transcranial Magnetic Stimulation (rTMS) and Theta Burst Stimulation (TBS) in Neurotransmitter Modulation, Receptor Dynamics, and Neuroimaging for Neurological Innovations. Minoo Sharbafshaaer, et al. Biomedicines. 2024 Nov;12(11). PMC11592033, F1

The image depicts a signaling pathway where neurotransmitters bind to membrane receptors, activating G-proteins and effector proteins to produce second messengers like Ca2⁺ and cAMP. These messengers activate protein kinases, leading to protein phosphorylation and activation of transcription factors (e.g., CREB, JunD) in the nucleus. This triggers the transcription of immediate early genes, resulting in RNA synthesis and changes in gene expression. Voltage-gated ion channels also play a role in cellular response

Automatic matches of the figure's words to Homo sapiens gene names (unchecked): JUND, JUNB, FOSB
